Feist2007_EcMetabol_flux1 (BioModels MODEL3023609334): Methylglyoxal Metabolism
Organism: Escherichia coli
8 reactions and 8 genes.

1. Aminoacetoneoxygen oxidoreductase deaminating flavin containing, EC 1.4.3.21, 1.4.3.4, 1.4.3.6
   Aminoacetone + H2O + O2 → Hydrogen peroxide + Methylglyoxal + Ammonium  (cytosol)

2. aldose reductase methylglyoxal, EC 1.1.1, 1.1.1.-
   H + Methylglyoxal + Nicotinamide adenine dinucleotide phosphate reduced → Acetol + NADP+  (cytosol)
   Genes: dkgA or dkgB or yeaE or gpr

3. glyoxalase III, EC 4.2.1.130
   H2O + Methylglyoxal → H + D Lactate  (cytosol)

4. D LactaldehydeNAD 1 oxidoreductase, EC 1.1.1.21
   H + Methylglyoxal + Nicotinamide adenine dinucleotide reduced → D Lactaldehyde + NAD+  (cytosol)
   Genes: gldA

5. lacaldehyde reductase R propane 1 2 diol forming, EC 1.1.1.77
   H + D Lactaldehyde + Nicotinamide adenine dinucleotide reduced ⇌ R Propane 1 2 diol + NAD+  (cytosol)

6. lactoylglutathione lyase, EC 4.4.1.5
   Reduced glutathione + Methylglyoxal → R S Lactoylglutathione  (cytosol)
   Genes: gloA

7. hydroxyacylglutathione hydrolase, EC 3.1.2.6
   H2O + R S Lactoylglutathione → Reduced glutathione + H + D Lactate  (cytosol)
   Genes: gloB

8. methylglyoxal synthase, EC 4.2.3.3
   Dihydroxyacetone phosphate → Methylglyoxal + Phosphate  (cytosol)
   Genes: mgsA